NhaR regulon
Shewanella denitrificans OS217, RegPrecise 3

Biological process: Osmotic stress response
Effector: Potassium ion
Regulator family: LysR
Regulator locus tag: Sden_2776
Regulog: NhaR - Shewanellaceae
Regulator type: Transcription factor
Regulation mode: activator
Size: 3 genes in 1 operons
Method: comparative genomics reconstruction; positions are relative to the first gene's start codon

Regulated operons:
Operon nhaA-SO1337-nhaR
  Site: TATCGGTATTATCGATA at -93 (score 4.4)
  nhaA (Sden_2778): Na+/H+ antiporter NhaA
  SO1337 (Sden_2777): hypothetical protein
  nhaR (Sden_2776): Transcriptional activator of sodium-proton antiporter, LysR family
